Organism: Homo sapiens
Source: HGNC, mainclass

Members (6):
- BACE1, BACE2, CTSD, CTSE, NAPSA, REN

Category: Peptidase family A1